A glycan

## Properties
- Mass: 2862.6 (Asn)
- Composition: (Gal)3 (GlcNAc)5 (Man)3 (Neu5Ac)3 (Asn)1

The glycan described above: (Gal)3 (GlcNAc)5 (Man)3 (Neu5Ac)3 (Asn)1
KEGG glycan G01420
